cholest-4-en-3-one + 3 reduced [NADPH--hemoprotein reductase] + 3 O2 = (25S)-3-oxocholest-4-en-26-oate + 3 oxidized [NADPH--hemoprotein reductase] + 4 H2O + 4 H(+)
Rhea reaction RHEA:66624

Left side:
- cholest-4-en-3-one: CHEBI:16175; formula C27H44O, charge 0; SMILES CC(C)CCC[C@@H](C)[C@H]1CC[C@H]2[C@@H]3CCC4=CC(=O)CC[C@]4(C)[C@H]3CC[C@]12C
- 3 x reduced [NADPH--hemoprotein reductase]: GENERIC:11964; reactive part FMNH2 (CHEBI:57618)
- 3 x O2 [dioxygen]: CHEBI:15379; formula O2, charge 0; SMILES O=O
Right side:
- (25S)-3-oxocholest-4-en-26-oate [(25S)-Δ4-dafachronate]: CHEBI:71541; formula C27H41O3, charge -1; SMILES C[C@H](CCC[C@H](C)C(=O)[O-])[C@H]1CC[C@H]2[C@@H]3CCC4=CC(=O)CC[C@]4(C)[C@H]3CC[C@]12C
- 3 x oxidized [NADPH--hemoprotein reductase]: GENERIC:11965; reactive part FMN (CHEBI:58210)
- 4 x H2O [water]: CHEBI:15377; formula H2O, charge 0; SMILES O
- 4 x H(+) [hydron]: CHEBI:15378; formula H, charge 1; SMILES [H+]
Reaction SMILES (left to right): [H][C@@]12CCC3=CC(=O)CC[C@]3(C)[C@@]1([H])CC[C@@]1(C)[C@@]2([H])CC[C@]1([H])[C@H](C)CCCC(C)C.CC1=C(C)C=C2C(=C1)NC1=C(NC(=O)NC1=O)N2C[C@H](O)[C@H](O)[C@H](O)COP(=O)([O-])[O-].CC1=C(C)C=C2C(=C1)NC1=C(NC(=O)NC1=O)N2C[C@H](O)[C@H](O)[C@H](O)COP(=O)([O-])[O-].CC1=C(C)C=C2C(=C1)NC1=C(NC(=O)NC1=O)N2C[C@H](O)[C@H](O)[C@H](O)COP(=O)([O-])[O-].O=O.O=O.O=O>>[H][C@@]12CC/C3=C/C(=O)CC[C@]3(C)[C@@]1([H])CC[C@@]1(C)[C@@]2([H])CC[C@]1([H])[C@H](C)CCC[C@H](C)C(=O)[O-].CC1=C(C)C=C2C(=C1)/N=C1/C(=O)[N-]C(=O)N=C1N2C[C@H](O)[C@H](O)[C@H](O)COP(=O)([O-])[O-].CC1=C(C)C=C2C(=C1)/N=C1/C(=O)[N-]C(=O)N=C1N2C[C@H](O)[C@H](O)[C@H](O)COP(=O)([O-])[O-].CC1=C(C)C=C2C(=C1)/N=C1/C(=O)[N-]C(=O)N=C1N2C[C@H](O)[C@H](O)[C@H](O)COP(=O)([O-])[O-].[H]O[H].[H]O[H].[H]O[H].[H]O[H].[H+].[H+].[H+].[H+]
Status: approved, chemically balanced.

Enzymes curated in Swiss-Prot (1 proteins, 1 organisms):
- Caenorhabditis elegans: daf-9, 3-ketosteroid oxygenase (H2KYS3; physiological direction left-to-right; experimental; PMID:16529801, PMID:22505847)

Literature: PMID:22505847, PMID:16529801
